Organism: Homo sapiens

Regulation collected from pathway and interaction resources:
MDM2 (E3 ubiquitin-protein ligase Mdm2) inhibits [this gene product] [HINT, HPRD, IntAct, Lit-BM-17, SIGNOR, SPIKE; PMID 11588219, 17984062, 12488444, 12538596, 21988832, 15878855, 18544533, 21081496, 21389118, 21466165, 26545496]
AP2B1 (AP-2 complex subunit beta) activates [this gene product] [ACSN, BioGRID, HINT, Lit-BM-17; PMID 18953287, 19910923, 20947020, 21397842, 10097102, 12070169, 21118812, 17620599]
PPP2CB (Serine/threonine-protein phosphatase 2A catalytic subunit beta isoform) acts on [this gene product] [ACSN, SPIKE; PMID 10995457, 16680151, 18039929, 18042541, 18588945, 17620599]
AP2M1 (AP-2 complex subunit mu) activates [this gene product] [ACSN, HPRD; PMID 18953287, 19910923, 20947020, 21397842, 17666399]
MAP3K5 (Mitogen-activated protein kinase kinase kinase 5) acts on [this gene product] [HINT, HPRD, InnateDB, Lit-BM-17, PhosphoPoint, SPIKE; PMID 18408005, 19782076, 11356842, 11090355, 19306926]
MAPK1 (Mitogen-activated protein kinase 1) acts on [this gene product] [BioGRID, HINT, HPRD, InnateDB, Lit-BM-17, PhosphoPoint, PhosphoSite, iPTMnet; PMID 15699045, 11226259, 17620599, 25241761, 26324936]
PPP2CA (Serine/threonine-protein phosphatase 2A catalytic subunit alpha isoform) inhibits [this gene product] [ACSN, Wang; PMID 10995457, 16680151, 18039929, 18042541, 18588945]
MAPK10 (Mitogen-activated protein kinase 10) acts on [this gene product] [HINT, HPRD, InnateDB, Lit-BM-17, PhosphoPoint, SPIKE; PMID 18408005, 19782076, 11090355, 11356842]
MAPK14 (Mitogen-activated protein kinase 14) activates [this gene product] [ACSN, Wang; PMID 11274345, 12738796, 15187187, 18039929]
CSNK2A1 (Casein kinase II subunit alpha) activates [this gene product] [HINT, HPRD, HPRD-phos, PhosphoNetworks, PhosphoPoint, PhosphoSite, SIGNOR, Wang, iPTMnet, phosphoELM; PMID 11877451, 17620599, 32863206]
MAP2K4 (Dual specificity mitogen-activated protein kinase kinase 4) acts on [this gene product] [InnateDB, Lit-BM-17, PhosphoPoint, SPIKE, Wang; PMID 18408005, 11090355, 19782076]
SMO (Protein smoothened) activates [this gene product] [HINT, NetPath, SIGNOR, SPIKE, Wang; PMID 15618519, 23877428, 23074268]
MAP2K1 (Dual specificity mitogen-activated protein kinase kinase 1) activates [this gene product] [InnateDB, SIGNOR, iPTMnet; PMID 11226259, 28169830]
MAPK3 (Mitogen-activated protein kinase 3) acts on [this gene product] [BioGRID, Lit-BM-17, PhosphoSite, iPTMnet; PMID 12473660, 25241761]
CCR7 (C-C chemokine receptor type 7) activates [this gene product] [SIGNOR, Wang; PMID 15054093]
CSNK2A2 (Casein kinase II subunit alpha') activates [this gene product] [HPRD, HPRD-phos, PhosphoPoint, PhosphoSite, SIGNOR, Wang, iPTMnet, phosphoELM; PMID 11877451]
DVL2 (Segment polarity protein dishevelled homolog DVL-2) activates [this gene product] [CancerCellMap, Cui2007, HPRD, NetPath, SPIKE, Wang; PMID 12958364]
HIPK3 (Homeodomain-interacting protein kinase 3) acts on [this gene product] [HPRD, PhosphoPoint, SPIKE; PMID 15231748]
RAF1 (RAF proto-oncogene serine/threonine-protein kinase) acts on [this gene product] [HPRD, InnateDB, PhosphoPoint; PMID 11226259]
TIGIT (T-cell immunoreceptor with Ig and ITIM domains) activates [this gene product] [InnateDB, SIGNOR; PMID 24817116]
Signalling regulators without a cited paper, each activates [this gene product]: CSNK2B, LHCGR [Wang]
Signalling regulators without a cited paper, each inhibits [this gene product]: FYN, PPP2R1A [Wang]
FOXP3 (Forkhead box protein P3) regulates transcription of [this gene product] [HTRIdb; PMID 20554955]
hsa-miR-365 targets the mRNA of [this gene product] [miRTarBase; PMID 35958620]
Phosphorylation at Ser14 by MAPK3 [PhosphoSite]; MAPK1 [PhosphoSite]
Phosphorylation at Thr276 by MAPK3 [PhosphoSite]; MAPK1 [PhosphoSite]
Phosphorylation at Thr382 by CSNK2A1 [HPRD, KEA, PhosphoNetworks, PhosphoSite, SIGNOR, phosphoELM; PMID 11877451]; CSNK2A2 [HPRD, KEA, SIGNOR; PMID 11877451]; MAP2K1 [SIGNOR; PMID 28169830]
Phosphorylation at Thr403 by CSNK2A1 [HPRD, PhosphoSite, phosphoELM]; CSNK2A2 [HPRD, PhosphoSite, phosphoELM]
Binding partners, no direction known: AGTR1 [BioGRID, HINT, HPRD, InnateDB; PMID 15611106, 11226259, 28298427, 33339432, 11279203]; AKT1 [HINT, IntAct; PMID 18191226, 19122674, 35512704]; ARF6 [HPRD, SPIKE; PMID 11533043, 11867621, 16189514]; [this gene product] [Lit-BM-17, NetPath; PMID 17620599, 24069330, 12958364]; CDC42 [SPIKE; PMID 20936779]; CHUK [HINT, InnateDB, Lit-BM-17; PMID 15173580, 17620599, 25241761]; CLTC [HINT, HPRD, IntAct; PMID 35044719, 9169477, 10097102, 17666399, 37100772]; CXCR4 [HPRD, Wang; PMID 10644702]; CYTH2 [HPRD, SPIKE, Wang; PMID 11533043, 16189514]; DVL1 [SPIKE; PMID 12958364, 17426148]; FBL [HINT, SPIKE; PMID 17353931, 17620599, 17145710]; FLNA [HPRD, SPIKE; PMID 16611986]; FZD4 [CancerCellMap, Cui2007, HPRD, NetPath, SPIKE, Wang; PMID 12958364]; KIR2DL1 [HINT, InnateDB; PMID 19828694, 21070852]; MAP3K14 [HINT, InnateDB; PMID 15173580, 17620599]; MAPK9 [HuRI, InnateDB, IntAct, SPIKE; PMID 25416956, 19060904, 31515488, 32296183]; MED8 [HPRD, SPIKE; PMID 16169070]; NDUFS7 [HPRD, SPIKE; PMID 16169070]; NFKBIA [HINT, HPRD, InnateDB; PMID 15125834, 15173580]; NOLC1 [HINT, IntAct, SPIKE; PMID 17353931, 17620599, 33961781, 17145710]; PDE4D [HINT, Lit-BM-17, SPIKE; PMID 14500724, 17620599, 19955404, 20664520, 16189514]; PPM1B [IntAct, Lit-BM-17; PMID 17620599, 25241761]; RALGDS [HPRD, Lit-BM-17; PMID 12105416]; SMARCC2 [HPRD, SPIKE; PMID 16169070, 16713569]; STC2 [HPRD, SPIKE; PMID 16169070]; TCOF1 [HINT, IntAct, SPIKE; PMID 17353931, 17620599]; TGFBR3 [CancerCellMap, Cui2007, HPRD, NetPath, SPIKE, Wang; PMID 12958365]; TRAF6 [HINT, InnateDB; PMID 16378096, 19955404]; UBC [BioGRID, HINT, Lit-BM-17; PMID 21378163, 15782195, 17620599]; USP33 [BioGRID, HINT, Lit-BM-17; PMID 19424180, 27835898, 19363159, 24377933]

Intercellular roles and location: adhesion, cell adhesion, intracellular, ion channel, plasma membrane, receptor, transporter
NetPath pathways: Corticotropin-releasing hormone (CRH); Follicle-stimulating hormone (FSH); Gastrin; Ghrelin; Hedgehog; Transforming growth factor beta (TGF-beta) receptor; Wnt
SignaLink pathways: T-cell receptor

Target: ARRB2
Identifier: P32121
Protein name: Beta-arrestin-2